Target: PHYHIP
Organism: Homo sapiens
Identifier: Q92561
Protein name: Phytanoyl-CoA hydroxylase-interacting protein

Regulation collected from pathway and interaction resources:
- DYRK1A (Dual specificity tyrosine-phosphorylation-regulated kinase 1A) acts on PHYHIP [HPRD, PhosphoPoint; PMID 15694837]
- Signalling regulators without a cited paper, each acts on PHYHIP: TRIM24 [PhosphoPoint]
- Binding partners, no direction known: COPS6 [HPRD, SPIKE; PMID 16169070]; EEF1A1 [HPRD, SPIKE; PMID 16169070]; ERG28 [HPRD, SPIKE; PMID 16169070]; HDAC11 [HPRD, SPIKE; PMID 16169070]; HNRNPA1 [HPRD, SPIKE; PMID 16169070]; MAGED4B [HPRD, SPIKE; PMID 16169070]; MED8 [HPRD, SPIKE; PMID 16169070]; METTL18 [HPRD, SPIKE; PMID 16169070, 17145710]; NDRG1 [HPRD, SPIKE; PMID 16169070]; NDUFV3 [HPRD, SPIKE; PMID 16169070]; NFE2 [HPRD, SPIKE; PMID 16169070]; PNPLA2 [HPRD, SPIKE; PMID 16169070]; PPIE [HPRD, SPIKE; PMID 16169070]; PRMT5 [HPRD, SPIKE; PMID 16169070]; S100A13 [HPRD, SPIKE; PMID 16169070]; SMARCC2 [HPRD, SPIKE; PMID 16169070, 16713569]; SUPT5H [HPRD, SPIKE; PMID 16169070, 17145710]; TTR [HPRD, SPIKE; PMID 16169070]; WDR89 [HPRD, SPIKE; PMID 16169070, 17145710]; ZZEF1 [HPRD, SPIKE; PMID 16169070]

Intercellular roles and location: intracellular